A mathematical model (Homo sapiens)

Compartments: Nuc (size 1e-12) GO:0005634; Cyt (size 2.27e-12) GO:0005737

Species
- PPase: in Nuc; initial 1; fixed; UniProt P35813 PPM1A; GO:0004721
- Smad2_n: symbol S2_n; in Nuc; initial 28.5148; UniProt Q15796 SMAD2
- pSmad2_n: symbol pS2_n; in Nuc; initial 0; UniProt Q15796 SMAD2; KEGG C00562
- GFP-Smad2_n: symbol G_n; in Nuc; initial 28.5148; UniProt Q15796 SMAD2; InterPro IPR000786
- pGFP-Smad2_n: symbol pG_n; in Nuc; initial 0; UniProt Q15796 SMAD2; KEGG C00562; InterPro IPR000786
- pSmad2/pSmad2_n: symbol S22_n; in Nuc; initial 0; GO:0043234; UniProt Q15796 SMAD2; KEGG C00562
- pSmad2/Smad4_n: symbol S24_n; in Nuc; initial 0; GO:0043234; UniProt Q15796 SMAD2; UniProt Q13485 SMAD4; KEGG C00562
- Smad4_n: symbol S4_n; in Nuc; initial 50.7809; UniProt Q13485 SMAD4
- pGFP-Smad2/pSmad2_n: symbol G2_n; in Nuc; initial 0; GO:0043234; UniProt Q15796 SMAD2; InterPro IPR000786; KEGG C00562
- pGFP-Smad2/Smad4_n: symbol G4_n; in Nuc; initial 0; UniProt Q15796 SMAD2; UniProt Q13485 SMAD4; GO:0043234; InterPro IPR000786; KEGG C00562
- pGFP-Smad2/pGFP_Smad2_n: symbol GG_n; in Nuc; initial 0; UniProt Q15796 SMAD2; GO:0043234; InterPro IPR000786; KEGG C00562
- pSmad2/pSmad2_c: symbol S22_c; in Cyt; initial 0; GO:0043234; UniProt Q15796 SMAD2; KEGG C00562
- pSmad2/Smad4_c: symbol S24_c; in Cyt; initial 0; GO:0043234; UniProt Q15796 SMAD2; UniProt Q13485 SMAD4; KEGG C00562
- Smad4_c: symbol S4_c; in Cyt; initial 50.781; UniProt Q13485 SMAD4
- Smad2_c: symbol S2_c; in Cyt; initial 60.5899; UniProt Q15796 SMAD2
- pSmad2_c: symbol pS2_c; in Cyt; initial 0; UniProt Q15796 SMAD2; KEGG C00562
- GFP-Smad2_c: symbol G_c; in Cyt; initial 60.5899; UniProt Q15796 SMAD2; InterPro IPR000786
- pGFP-Smad2_c: symbol pG_c; in Cyt; initial 0; UniProt Q15796 SMAD2; KEGG C00562; InterPro IPR000786
- pGFP-Smad2/pSmad2_c: symbol G2_c; in Cyt; initial 0; GO:0043234; UniProt Q15796 SMAD2; InterPro IPR000786; KEGG C00562
- pGFP-Smad2/Smad4_c: symbol G4_c; in Cyt; initial 0; GO:0043234; UniProt Q15796 SMAD2; UniProt Q13485 SMAD4; InterPro IPR000786; KEGG C00562
- pGFP-Smad2/pGFP-Smad2_c: symbol GG_c; in Cyt; initial 0; GO:0043234; UniProt Q15796 SMAD2; InterPro IPR000786; KEGG C00562
- TGFb_c: in Cyt; initial 0.066; fixed; UniProt P01137 TGFB1; UniProt P61812 TGFB2; UniProt P10600 TGFB3
- R_act: in Cyt; initial 0; UniProt P36897 TGFBR1; UniProt Q8NER5 ACVR1C; UniProt Q5T7S2; UniProt P37173 TGFBR2
- R: in Cyt; initial 1; UniProt P36897 TGFBR1; UniProt Q5T7S2; UniProt Q8NER5 ACVR1C; UniProt P37173 TGFBR2
- R_inact: in Cyt; initial 0; UniProt P36897 TGFBR1; UniProt Q5T7S2; UniProt Q8NER5 ACVR1C; UniProt P37173 TGFBR2
- SB-431542: symbol SB; in Cyt; initial 0; fixed; GO:0030291

Reactions
1. Reaction  7 Shuttling S4: Smad4_c <=> Smad4_n
   rate = kin * S4_c - kin * S4_n
   GO:0006913
2. Reaction  5A Shuttling S2: Smad2_c <=> Smad2_n
   rate = kin * S2_c - kex * S2_n
   GO:0006913
3. Reaction  6A Shuttling pS2: pSmad2_c <=> pSmad2_n
   rate = kin * pS2_c - kex * pS2_n
   GO:0006913
4. Reaction  2A Phosphorylation S2: R_act + Smad2_c => R_act + pSmad2_c
   rate = cytosol * kphos * R_act * S2_c
   EC 2.7.11.30, GO:0004675
5. Reaction  3A Formation S24_C: pSmad2_c + Smad4_c <=> pSmad2/Smad4_c
   rate = cytosol * (kon * pS2_c * S4_c - koff * S24_c)
   GO:0006461
6. Reaction  3B Formation S24_N: pSmad2_n + Smad4_n <=> pSmad2/Smad4_n
   rate = nucleus * (kon * pS2_n * S4_n - koff * S24_n)
   GO:0006461
7. Reaction  8A Import S24: pSmad2/Smad4_c => pSmad2/Smad4_n
   rate = kin_CIF * S24_c
   GO:0006913
8. Reaction  9A Import S22: pSmad2/pSmad2_c => pSmad2/pSmad2_n
   rate = kin_CIF * S22_c
   GO:0006913
9. Reaction  4A Formation S22_C: 2 pSmad2_c <=> pSmad2/pSmad2_c
   rate = cytosol * (kon * pS2_c * pS2_c - koff * S22_c)
   GO:0006461
10. Reaction  4B Formation S22_N: 2 pSmad2_n <=> pSmad2/pSmad2_n
   rate = nucleus * (kon * pS2_n * pS2_n - koff * S22_n)
   GO:0006461
11. Reaction 10A Dephos pS2 Nuc: pSmad2_n + PPase => Smad2_n + PPase
   rate = nucleus * kdephos * pS2_n * PPase
   EC 3.1.3.16, GO:0004722
12. Reaction  1 TGFb Binding: R + TGFb_c => R_act
   rate = cytosol * k_TGFb * R * TGFb_c
   GO:0005160
13. Reaction 11 Receptor Inhibition: R_act + SB-431542 <=> R_inact
   rate = cytosol * (kon_SB * R_act * SB - koff_SB * R_inact)
   GO:0030512
14. Reaction  2B Phosphorylation GS2: GFP-Smad2_c + R_act => pGFP-Smad2_c + R_act
   rate = cytosol * kphos * G_c * R_act
   EC 2.7.11.30, GO:0004675
15. Reaction 10B Dephos pG Nuc: pGFP-Smad2_n + PPase => GFP-Smad2_n + PPase
   rate = nucleus * kdephos * pG_n * PPase
   EC 3.1.3.16, GO:0004722
16. Reaction  5B Shuttling G: GFP-Smad2_c <=> GFP-Smad2_n
   rate = kin * G_c - kex * G_n
   GO:0006913
17. Reaction  6B Shuttling pG: pGFP-Smad2_c <=> pGFP-Smad2_n
   rate = kin * pG_c - kex * pG_n
   GO:0006913
18. Reaction  4E Formation GG_C: 2 pGFP-Smad2_c <=> pGFP-Smad2/pGFP-Smad2_c
   rate = cytosol * (kon * pG_c * pG_c - koff * GG_c)
   GO:0006461
19. Reaction  4F Formation GG_N: 2 pGFP-Smad2_n <=> pGFP-Smad2/pGFP_Smad2_n
   rate = nucleus * (kon * pG_n * pG_n - koff * GG_n)
   GO:0006461
20. Reaction  4C Formation G2_C: pSmad2_c + pGFP-Smad2_c <=> pGFP-Smad2/pSmad2_c
   rate = cytosol * (kon * pS2_c * pG_c - koff * G2_c)
   GO:0006461
21. Reaction  4D Formation G2_N: pSmad2_n + pGFP-Smad2_n <=> pGFP-Smad2/pSmad2_n
   rate = nucleus * (kon * pS2_n * pG_n - koff * G2_n)
   GO:0006461
22. Reaction  3C Formation G4_C: pGFP-Smad2_c + Smad4_c <=> pGFP-Smad2/Smad4_c
   rate = cytosol * (kon * pG_c * S4_c - koff * G4_c)
   GO:0006461
23. Reaction  3D Formation G4_N: pGFP-Smad2_n + Smad4_n <=> pGFP-Smad2/Smad4_n
   rate = nucleus * (kon * pG_n * S4_n - koff * G4_n)
   GO:0006461
24. Reaction  9C Import GG: pGFP-Smad2/pGFP-Smad2_c => pGFP-Smad2/pGFP_Smad2_n
   rate = kin_CIF * GG_c
   GO:0006913
25. Reaction  9B Import G2: pGFP-Smad2/pSmad2_c => pGFP-Smad2/pSmad2_n
   rate = kin_CIF * G2_c
   GO:0006913
26. Reaction  8B Import G4: pGFP-Smad2/Smad4_c => pGFP-Smad2/Smad4_n
   rate = kin_CIF * G4_c
   GO:0006913

Rules and equations
- CIF = kin_CIF / kin
- K_diss = koff / kon
- K_dissSB = koff_SB / kon_SB
- SB = {SB_add if time > t_SB; otherwise SB_0}

Parameters
kin (kin (import rate for monomeric Smads)) = 5.93e-15 litrepersecond; kex (kex (export rate for monomeric Smads)) = 1.26e-14 litrepersecond; kphos (kphos (phosphorylation rate)) = 0.000403708 pernMpersecond; kdephos (kdephos (dephosphorylation rate)) = 0.00656639 pernMpersecond; kin_CIF (kin*CIF (Complex import rate)) = 3.36348e-14 litrepersecond; kon (kon (Smad complex on-rate)) = 0.00183926 pernMpersecond; koff (koff (Smad complex off-rate)) = 0.016 persecond; kon_SB (kon_SB (on-rate of the SB/receptor interaction)) = 0.146422 pernMpersecond; koff_SB (koff_SB (off-rate of the SB/receptor interaction)) = 100 persecond; k_TGFb (k_TGFb (rate of TGFb binding to receptors)) = 0.0742356 pernMpersecond; ntoN (quantity to number factor) = 6.02214e+14; SB_0 (SB conc at start) = 0 nM
SB_add (SB conc after addition) = 10000 nM; t_SB (time of SB addition) = 2700 time

This is Schmierer_2008_Smad_Tgfb (BioModels BIOMD0000000173).

Organism: Homo sapiens
Publication: PMID 18443295
Annotated as: KEGG hsa04350, GO:0007179

This sbml file describes the RECI model from:
"Mathematical modeling identifies Smad nucleocytoplasmic shuttling as a dynamic signal-interpreting system" by Bernhard Schmierer, Alexander L. Tournier, Paul A. Bates and Caroline S. Hill, Proc Natl Acad Sci U S A. 2008 May 6;105(18):6608-13.
All parameter and species names are as in Figure S3 of the original publication. The original model was done in copasi.
SB-431542 addition to a concentration of 10000 nM is set at 2700 sec. The initial concentration of SB, the time point of addition and the final concentration can be set by altering the parameters
SB_0,
t_SB and
SB_end.
This model file has been used to reproduce Figures 2D and 5A from the research paper using SBMLodesolver. To get the results for the figures, sum the corresponding concentrations:
fig 2D: nuclear EGFP-Smad2 = G_n + pG_n + G2_n + G4_n + 2* GG_n
fig 5A (either n or c for nucleus or cytosol):
monomeric Smad2 = S2_n/c + G_n/c
monomeric P-Smad2 = pS2_n/c + pG_n/c
Smad2/Smad4 complexes = S24_n/c + G4_n/c
Smad2/Smad2 complexes = S22_n/c + G2_n/c + GG_n/c